Possible Homo sapiens genes, matched automatically to the figure's text: UNC45A, PBX3, FOS, NUFIP2, MAP3K1, ATXN1, RABEP1, TBX1, SMARCA4, RAP1B, TSHZ3, LHX8, RALGDS, CLIP4, SCHIP1, TOX, NRK, MNT, RELL1, MINK1, ZBTB44, ZFAND3, PDE3A, DOCK2, P2RX4, SLAIN2, PTPRU, FBN2, RHOC, SSX2IP, AK2, TIA1, DHX15, CAMK2N1, GNAI3, LRRN3, ASF1A, ANKRD13C, EIF4G2, TRPC7, POLG, ADAMTS18, TSLP, CC2D1A, IRF2, LAMP2, CROT, KIF26B, LRP4, OSTM1, LEFTY1, ASF1B, CRTC2, CDH20, KCNIP4, EXO1, YWHAG, RAI2, ULK1, LIMCH1, PHF1, VPS37B, RABGAP1, IQSEC2, TDG, AP3M1, GZMB, XPO1, CTCF, ARHGAP6, ANKRD52, VIM, TIAL1, SBDS, SENP5, MYO10, ALCAM, RAB34, RC3H2, PAN3, PFKM, DBT, RFX1, PAPOLA, CLASP2, NPAS2, MAFG, ADAM10, WDR44, TMEM108, EDC3, CDC6, GOLT1A, PDE1B, OLIG3, PMAIP1
Possible Mus musculus genes, matched automatically to the figure's text: Unc45a, Pbx3, Fos, Nufip2, Map3k1, Atxn1, Rabep1, Tbx1, Smarca4, Rap1b, Tshz3, Lhx8, Ralgds, Clip4, Schip1, Tox, Nrk, Mnt, 2410004B18Rik, Rell1, Mink1, Zbtb44, Zfand3, Pde3a, Dock2, P2rx4, Slain2, Ptpru, Fbn2, Rhoc, Ssx2ip, Ak2, Tia1, Dhx15, Camk2n1, Gnai3, Lrrn3, Asf1a, Ankrd13c, Eif4g2, Trpc7, Polg, Adamts18, Tslp, Cc2d1a, Irf2, Lamp2, Crot, Kif26b, Lrp4, Ostm1, Lefty1, Asf1b, Crtc2, Cdh20, Kcnip4, Exo1, Ywhag, Rai2, Ulk1, Limch1, Phf1, ba, Vps37b, Rabgap1, Iqsec2, Tdg, Ap3m1, Gzmb, Xpo1, Ctcf, Arhgap6, Ankrd52, Vim, Tial1, Sbds, Senp5, Myo10, Alcam, Rab34, Rc3h2, Pan3, Pfkm, Dbt, Rfx1, Papola, Clasp2, Npas2, Mafg, Adam10, Wdr44, Tmem108, Edc3, Cdc6, Golt1a, Pde1b, Olig3, Tmem167, Pmaip1

Caption: miRNA-mRNA network. Red (mmu-miR-192-5p, mmu-miR-291a-3p and mmu-miR-320-3p) and Green (mmu-miR-139-5p and mmu-miR-378a-3p) are square nodes represent up-regulated and down-regulated miRNAs, respectively. Blue round nodes are represent mRNAs and the solid line between the two nodes represents a correlation.
Paper: Jiang Tang Xiao Ke Granule Play an Anti-diabetic Role in Diabetic Mice Pancreatic Tissue by Regulating the mRNAs and MicroRNAs Associated with PI3K-Akt Signaling Pathway. Fang-Fang Mo, et al. Front Pharmacol. 2017;8:795. PMC5671979, F6
Pathway figure: miRNA-mRNA network
